Ortholog: aklavinone 12-hydroxylase
KEGG ortholog K15950
Symbol: dnrF, rdmE
EC: 1.14.13.180

Reactions catalysed:
- Aklavinone + NADPH + H+ + Oxygen <=> epsilon-Rhodomycinone + NADP+ + H2O (R06683)

Pathways:
- Biosynthesis of type II polyketide products (map01057)
- Biosynthesis of secondary metabolites (map01110)

Functional classification:
- Enzymes > 1. Oxidoreductases > 1.14  Acting on paired donors, with incorporation or reduction of molecular oxygen > 1.14.13  With NADH or NADPH as one donor, and incorporation of one atom of oxygen into the other donor > 1.14.13.180  aklavinone 12-hydroxylase

References:
- Niemi J et al. Characterization of aklavinone-11-hydroxylase from Streptomyces purpurascens. Biochim Biophys Acta 1430:57-64 (1999) doi:10.1016/S0167-4838(98)00265-9
- Filippini S et al. Streptomyces peucetius daunorubicin biosynthesis gene, dnrF: sequence and heterologous expression. Microbiology 141 ( Pt 4):1007-16 (1995) PMID:7773378
